# Histone-lysine N-methyltransferase complex, KMT2C variant
Organism: Homo sapiens
Complex Portal accession: CPX-7091
Also called: MLL3 methyltransferase complex; MLL complex; ASCOM complex
Assembly: Heterodecamer

Histone lysine methyltransferase complex which methylates lysine-4 on the histone H3 tail at important regulatory regions in the genome and thus modulates chromatin structures and DNA accessibility. Distinct H3K4 methylation states are recognized by chromatin reader modules leading to specific transcription outcomes.

Properties: The KMT2C SET domain adopts a conformation that is inefficient in catalysis, but interaction with the RBBP5-ASH2L module results in a conformational change which enhances enzymatic activity. DPY30 functions through ASH2L intrinsically disordered regions to stabilize ASH2L-nucleosome core particle (NCP) interactions and restrict the rotational dynamics of the complex on the NCP.

Gene Ontology: histone methyltransferase activity (H3-K4 specific) (GO:0042800); nucleosome binding (GO:0031491); MLL3/4 complex (GO:0044666)

Components:
1. zinc(2+) (CHEBI:29105), 1 copy
2. KDM6A (Lysine-specific demethylase 6A, UniProt O15550), 1 copy
3. WDR5 (WD repeat-containing protein 5, UniProt P61964), 1 copy
4. NCOA6 (Nuclear receptor coactivator 6, UniProt Q14686), 1 copy
5. RBBP5 (Retinoblastoma-binding protein 5, UniProt Q15291), 1 copy
6. PAXIP1 (PAX-interacting protein 1, UniProt Q6ZW49), 1 copy
7. KMT2C (Histone-lysine N-methyltransferase 2C, UniProt Q8NEZ4), 1 copy
8. PAGR1 (PAXIP1-associated glutamate-rich protein 1, UniProt Q9BTK6), 1 copy
9. DPY30 (Protein dpy-30 homolog, UniProt Q9C005), 2 copies
10. ASH2L (Set1/Ash2 histone methyltransferase complex subunit ASH2, UniProt Q9UBL3), 1 copy

Disease: Kleefstra syndrome 2 [MONDO:0054701]: a Kleefstra syndrome that is characterized by delayed psychomotor development, variable intellectual disability, and mild dysmorphic features and has_material_basis_in heterozygous mutation in the KMT2C gene on chromosome 7q36.; Leukemia [EFO:0000565]: associated with a range of different leukemias, a malignant (clonal) hematologic disorder, involving hematopoietic stem cells and characterized by the presence of primitive or atypical myeloid or lymphoid cells in the bone marrow and the blood.
EC: 2.1.1.354
Rhea reactions: RHEA:60260
PDB structures: 4ery, 3uvl, 4RIQ
hu.MAP: huMAP3_06804.1
Evidence: biological system reconstruction evidence based on inference from background scientific knowledge used in manual assertion (ECO:0005547)
References: PMID 22266653, PMID 31804488, PMID 23508102, PMID 25998713, PMID 26886794, PMID 17500065